4-(5-benzo(1,3)dioxol-5-yl-4-pyridin-2-yl-1H-imidazol-2-yl)benzamide (part 14 of 119)
Homo sapiens, Comparative Toxicogenomics Database, MeSH C459179

- [LDN 193189 co-treated with 4-(5-benzo(1,3)dioxol-5-yl-4-pyridin-2-yl-1H-imidazol-2-yl)benzamide co-treated with FGF2 protein] results in increased expression of CAP2 protein (PMID 37664457)
- [NOG protein co-treated with entinostat co-treated with dorsomorphin co-treated with 4-(5-benzo(1,3)dioxol-5-yl-4-pyridin-2-yl-1H-imidazol-2-yl)benzamide] results in decreased expression of CAP2 mRNA (PMID 27188386)
- [NOG protein co-treated with Valproic Acid co-treated with dorsomorphin co-treated with 4-(5-benzo(1,3)dioxol-5-yl-4-pyridin-2-yl-1H-imidazol-2-yl)benzamide] results in decreased expression of CAP2 mRNA (PMID 27188386)
- [LDN 193189 co-treated with 4-(5-benzo(1,3)dioxol-5-yl-4-pyridin-2-yl-1H-imidazol-2-yl)benzamide co-treated with FGF2 protein] results in decreased expression of CAPG protein (PMID 37664457)
- [LDN 193189 co-treated with 4-(5-benzo(1,3)dioxol-5-yl-4-pyridin-2-yl-1H-imidazol-2-yl)benzamide co-treated with FGF2 protein] results in decreased expression of CAPN1 protein (PMID 37664457)
- [LDN 193189 co-treated with 4-(5-benzo(1,3)dioxol-5-yl-4-pyridin-2-yl-1H-imidazol-2-yl)benzamide co-treated with FGF2 protein] results in increased expression of CAPN2 protein (PMID 37664457)
- [NOG protein co-treated with Phenylmercuric Acetate co-treated with dorsomorphin co-treated with 4-(5-benzo(1,3)dioxol-5-yl-4-pyridin-2-yl-1H-imidazol-2-yl)benzamide] results in increased expression of CAPN2 mRNA (PMID 27188386)
- [NOG protein co-treated with Valproic Acid co-treated with dorsomorphin co-treated with 4-(5-benzo(1,3)dioxol-5-yl-4-pyridin-2-yl-1H-imidazol-2-yl)benzamide] results in increased expression of CAPN3 mRNA (PMID 27188386)
- [NOG protein co-treated with Thimerosal co-treated with dorsomorphin co-treated with 4-(5-benzo(1,3)dioxol-5-yl-4-pyridin-2-yl-1H-imidazol-2-yl)benzamide] results in increased expression of CAPN5 mRNA (PMID 27188386)
- [NOG protein co-treated with entinostat co-treated with dorsomorphin co-treated with 4-(5-benzo(1,3)dioxol-5-yl-4-pyridin-2-yl-1H-imidazol-2-yl)benzamide] results in decreased expression of CAPN6 mRNA (PMID 27188386)
- [NOG protein co-treated with Panobinostat co-treated with dorsomorphin co-treated with 4-(5-benzo(1,3)dioxol-5-yl-4-pyridin-2-yl-1H-imidazol-2-yl)benzamide] results in decreased expression of CAPN6 mRNA (PMID 27188386)
- [NOG protein co-treated with Phenylmercuric Acetate co-treated with dorsomorphin co-treated with 4-(5-benzo(1,3)dioxol-5-yl-4-pyridin-2-yl-1H-imidazol-2-yl)benzamide] results in decreased expression of CAPN6 mRNA (PMID 27188386)
- [NOG protein co-treated with trichostatin A co-treated with dorsomorphin co-treated with 4-(5-benzo(1,3)dioxol-5-yl-4-pyridin-2-yl-1H-imidazol-2-yl)benzamide] results in decreased expression of CAPN6 mRNA (PMID 27188386)
- [NOG protein co-treated with Valproic Acid co-treated with dorsomorphin co-treated with 4-(5-benzo(1,3)dioxol-5-yl-4-pyridin-2-yl-1H-imidazol-2-yl)benzamide] results in decreased expression of CAPN6 mRNA (PMID 27188386)
- [NOG protein co-treated with Vorinostat co-treated with dorsomorphin co-treated with 4-(5-benzo(1,3)dioxol-5-yl-4-pyridin-2-yl-1H-imidazol-2-yl)benzamide] results in decreased expression of CAPN6 mRNA (PMID 27188386)
- [LDN 193189 co-treated with 4-(5-benzo(1,3)dioxol-5-yl-4-pyridin-2-yl-1H-imidazol-2-yl)benzamide co-treated with FGF2 protein] results in decreased expression of CAPRIN1 protein (PMID 37664457)
- [NOG protein co-treated with Valproic Acid co-treated with dorsomorphin co-treated with 4-(5-benzo(1,3)dioxol-5-yl-4-pyridin-2-yl-1H-imidazol-2-yl)benzamide] results in decreased expression of CAPRIN1 mRNA (PMID 27188386)
- [NOG protein co-treated with p-Chloromercuribenzoic Acid co-treated with dorsomorphin co-treated with 4-(5-benzo(1,3)dioxol-5-yl-4-pyridin-2-yl-1H-imidazol-2-yl)benzamide] results in increased expression of CAPS2 mRNA (PMID 27188386)
- [NOG protein co-treated with trichostatin A co-treated with dorsomorphin co-treated with 4-(5-benzo(1,3)dioxol-5-yl-4-pyridin-2-yl-1H-imidazol-2-yl)benzamide] results in decreased expression of CAPS2 mRNA (PMID 27188386)
- [NOG protein co-treated with Valproic Acid co-treated with dorsomorphin co-treated with 4-(5-benzo(1,3)dioxol-5-yl-4-pyridin-2-yl-1H-imidazol-2-yl)benzamide] results in decreased expression of CAPS2 mRNA (PMID 27188386)
- [LDN 193189 co-treated with 4-(5-benzo(1,3)dioxol-5-yl-4-pyridin-2-yl-1H-imidazol-2-yl)benzamide co-treated with FGF2 protein] results in increased expression of CAPZA1 protein (PMID 37664457)
- [LDN 193189 co-treated with 4-(5-benzo(1,3)dioxol-5-yl-4-pyridin-2-yl-1H-imidazol-2-yl)benzamide co-treated with FGF2 protein] results in increased expression of CAPZB protein (PMID 37664457)
- [NOG protein co-treated with entinostat co-treated with dorsomorphin co-treated with 4-(5-benzo(1,3)dioxol-5-yl-4-pyridin-2-yl-1H-imidazol-2-yl)benzamide] results in increased expression of CARD19 mRNA (PMID 27188386)
- [NOG protein co-treated with Valproic Acid co-treated with dorsomorphin co-treated with 4-(5-benzo(1,3)dioxol-5-yl-4-pyridin-2-yl-1H-imidazol-2-yl)benzamide] results in increased expression of CARD19 mRNA (PMID 27188386)
- [NOG protein co-treated with Phenylmercuric Acetate co-treated with dorsomorphin co-treated with 4-(5-benzo(1,3)dioxol-5-yl-4-pyridin-2-yl-1H-imidazol-2-yl)benzamide] results in increased expression of CARD6 mRNA (PMID 27188386)
- [NOG protein co-treated with Phenylmercuric Acetate co-treated with dorsomorphin co-treated with 4-(5-benzo(1,3)dioxol-5-yl-4-pyridin-2-yl-1H-imidazol-2-yl)benzamide] results in decreased expression of CARD8 mRNA (PMID 27188386)
- [NOG protein co-treated with Valproic Acid co-treated with dorsomorphin co-treated with 4-(5-benzo(1,3)dioxol-5-yl-4-pyridin-2-yl-1H-imidazol-2-yl)benzamide] results in decreased expression of CARD8 mRNA (PMID 27188386)
- [NOG protein co-treated with Phenylmercuric Acetate co-treated with dorsomorphin co-treated with 4-(5-benzo(1,3)dioxol-5-yl-4-pyridin-2-yl-1H-imidazol-2-yl)benzamide] results in decreased expression of CARF mRNA (PMID 27188386)
- [NOG protein co-treated with Valproic Acid co-treated with dorsomorphin co-treated with 4-(5-benzo(1,3)dioxol-5-yl-4-pyridin-2-yl-1H-imidazol-2-yl)benzamide] results in decreased expression of CARF mRNA (PMID 27188386)
- [NOG protein co-treated with Phenylmercuric Acetate co-treated with dorsomorphin co-treated with 4-(5-benzo(1,3)dioxol-5-yl-4-pyridin-2-yl-1H-imidazol-2-yl)benzamide] results in decreased expression of CARHSP1 mRNA (PMID 27188386)
- [LDN 193189 co-treated with 4-(5-benzo(1,3)dioxol-5-yl-4-pyridin-2-yl-1H-imidazol-2-yl)benzamide co-treated with FGF2 protein] results in increased expression of CARM1 protein (PMID 37664457)
- [NOG protein co-treated with methylmercuric chloride co-treated with dorsomorphin co-treated with 4-(5-benzo(1,3)dioxol-5-yl-4-pyridin-2-yl-1H-imidazol-2-yl)benzamide] results in increased expression of CARM1 mRNA (PMID 27188386)
- [LDN 193189 co-treated with 4-(5-benzo(1,3)dioxol-5-yl-4-pyridin-2-yl-1H-imidazol-2-yl)benzamide co-treated with FGF2 protein] results in decreased expression of CARS1 protein (PMID 37664457)
- [NOG protein co-treated with entinostat co-treated with dorsomorphin co-treated with 4-(5-benzo(1,3)dioxol-5-yl-4-pyridin-2-yl-1H-imidazol-2-yl)benzamide] results in increased expression of CARS1 mRNA (PMID 27188386)
- [NOG protein co-treated with mercuric bromide co-treated with dorsomorphin co-treated with 4-(5-benzo(1,3)dioxol-5-yl-4-pyridin-2-yl-1H-imidazol-2-yl)benzamide] results in increased expression of CARS1 mRNA (PMID 27188386)
- [NOG protein co-treated with p-Chloromercuribenzoic Acid co-treated with dorsomorphin co-treated with 4-(5-benzo(1,3)dioxol-5-yl-4-pyridin-2-yl-1H-imidazol-2-yl)benzamide] results in increased expression of CARS1 mRNA (PMID 27188386)
- [NOG protein co-treated with Valproic Acid co-treated with dorsomorphin co-treated with 4-(5-benzo(1,3)dioxol-5-yl-4-pyridin-2-yl-1H-imidazol-2-yl)benzamide] results in decreased expression of CASD1 mRNA (PMID 27188386)
- [LDN 193189 co-treated with 4-(5-benzo(1,3)dioxol-5-yl-4-pyridin-2-yl-1H-imidazol-2-yl)benzamide co-treated with FGF2 protein] results in increased expression of CASK protein (PMID 37664457)
- [NOG protein co-treated with Phenylmercuric Acetate co-treated with dorsomorphin co-treated with 4-(5-benzo(1,3)dioxol-5-yl-4-pyridin-2-yl-1H-imidazol-2-yl)benzamide] results in decreased expression of CASKIN1 mRNA (PMID 27188386)
- [NOG protein co-treated with Phenylmercuric Acetate co-treated with dorsomorphin co-treated with 4-(5-benzo(1,3)dioxol-5-yl-4-pyridin-2-yl-1H-imidazol-2-yl)benzamide] results in increased expression of CASP10 mRNA (PMID 27188386)
- [NOG protein co-treated with Valproic Acid co-treated with dorsomorphin co-treated with 4-(5-benzo(1,3)dioxol-5-yl-4-pyridin-2-yl-1H-imidazol-2-yl)benzamide] results in increased expression of CASP10 mRNA (PMID 27188386)
- 4-(5-benzo(1,3)dioxol-5-yl-4-pyridin-2-yl-1H-imidazol-2-yl)benzamide inhibits the reaction [[Cadmium Chloride results in increased abundance of Cadmium] which results in increased cleavage of CASP3 protein] (PMID 30804470)
- 4-(5-benzo(1,3)dioxol-5-yl-4-pyridin-2-yl-1H-imidazol-2-yl)benzamide inhibits the reaction [Colistin results in increased activity of CASP3 protein] (PMID 35378205)
- [LDN 193189 co-treated with 4-(5-benzo(1,3)dioxol-5-yl-4-pyridin-2-yl-1H-imidazol-2-yl)benzamide co-treated with FGF2 protein] results in decreased expression of CASP3 protein (PMID 37664457)
- [NOG protein co-treated with belinostat co-treated with dorsomorphin co-treated with 4-(5-benzo(1,3)dioxol-5-yl-4-pyridin-2-yl-1H-imidazol-2-yl)benzamide] results in increased expression of CASP8 mRNA (PMID 27188386)
- [NOG protein co-treated with entinostat co-treated with dorsomorphin co-treated with 4-(5-benzo(1,3)dioxol-5-yl-4-pyridin-2-yl-1H-imidazol-2-yl)benzamide] results in increased expression of CASP8 mRNA (PMID 27188386)
- [NOG protein co-treated with mercuric bromide co-treated with dorsomorphin co-treated with 4-(5-benzo(1,3)dioxol-5-yl-4-pyridin-2-yl-1H-imidazol-2-yl)benzamide] results in increased expression of CASP8 mRNA (PMID 27188386)
- [NOG protein co-treated with Panobinostat co-treated with dorsomorphin co-treated with 4-(5-benzo(1,3)dioxol-5-yl-4-pyridin-2-yl-1H-imidazol-2-yl)benzamide] results in increased expression of CASP8 mRNA (PMID 27188386)
- [NOG protein co-treated with p-Chloromercuribenzoic Acid co-treated with dorsomorphin co-treated with 4-(5-benzo(1,3)dioxol-5-yl-4-pyridin-2-yl-1H-imidazol-2-yl)benzamide] results in increased expression of CASP8 mRNA (PMID 27188386)
- [NOG protein co-treated with Phenylmercuric Acetate co-treated with dorsomorphin co-treated with 4-(5-benzo(1,3)dioxol-5-yl-4-pyridin-2-yl-1H-imidazol-2-yl)benzamide] results in increased expression of CASP8 mRNA (PMID 27188386)
- [NOG protein co-treated with trichostatin A co-treated with dorsomorphin co-treated with 4-(5-benzo(1,3)dioxol-5-yl-4-pyridin-2-yl-1H-imidazol-2-yl)benzamide] results in increased expression of CASP8 mRNA (PMID 27188386)
- [NOG protein co-treated with Valproic Acid co-treated with dorsomorphin co-treated with 4-(5-benzo(1,3)dioxol-5-yl-4-pyridin-2-yl-1H-imidazol-2-yl)benzamide] results in increased expression of CASP8 mRNA (PMID 27188386)
- [NOG protein co-treated with Vorinostat co-treated with dorsomorphin co-treated with 4-(5-benzo(1,3)dioxol-5-yl-4-pyridin-2-yl-1H-imidazol-2-yl)benzamide] results in increased expression of CASP8 mRNA (PMID 27188386)
- 4-(5-benzo(1,3)dioxol-5-yl-4-pyridin-2-yl-1H-imidazol-2-yl)benzamide inhibits the reaction [Colistin results in increased activity of CASP9 protein] (PMID 35378205)
- [NOG protein co-treated with Valproic Acid co-treated with dorsomorphin co-treated with 4-(5-benzo(1,3)dioxol-5-yl-4-pyridin-2-yl-1H-imidazol-2-yl)benzamide] results in increased expression of CASQ2 mRNA (PMID 27188386)
- [NOG protein co-treated with Phenylmercuric Acetate co-treated with dorsomorphin co-treated with 4-(5-benzo(1,3)dioxol-5-yl-4-pyridin-2-yl-1H-imidazol-2-yl)benzamide] results in increased expression of CAST mRNA (PMID 27188386)
- [NOG protein co-treated with Valproic Acid co-treated with dorsomorphin co-treated with 4-(5-benzo(1,3)dioxol-5-yl-4-pyridin-2-yl-1H-imidazol-2-yl)benzamide] results in increased expression of CAST mRNA (PMID 27188386)
- [NOG protein co-treated with entinostat co-treated with dorsomorphin co-treated with 4-(5-benzo(1,3)dioxol-5-yl-4-pyridin-2-yl-1H-imidazol-2-yl)benzamide] results in decreased expression of CASTOR3P mRNA (PMID 27188386)
- [NOG protein co-treated with Valproic Acid co-treated with dorsomorphin co-treated with 4-(5-benzo(1,3)dioxol-5-yl-4-pyridin-2-yl-1H-imidazol-2-yl)benzamide] results in decreased expression of CASTOR3P mRNA (PMID 27188386)
- [NOG protein co-treated with Valproic Acid co-treated with dorsomorphin co-treated with 4-(5-benzo(1,3)dioxol-5-yl-4-pyridin-2-yl-1H-imidazol-2-yl)benzamide] results in increased expression of CASZ1 mRNA (PMID 27188386)
- [NOG protein co-treated with Valproic Acid co-treated with dorsomorphin co-treated with 4-(5-benzo(1,3)dioxol-5-yl-4-pyridin-2-yl-1H-imidazol-2-yl)benzamide] results in decreased expression of CATSPERG mRNA (PMID 27188386)
- [NOG protein co-treated with mercuric bromide co-treated with dorsomorphin co-treated with 4-(5-benzo(1,3)dioxol-5-yl-4-pyridin-2-yl-1H-imidazol-2-yl)benzamide] results in increased expression of CAV1 mRNA (PMID 27188386)
- [NOG protein co-treated with Phenylmercuric Acetate co-treated with dorsomorphin co-treated with 4-(5-benzo(1,3)dioxol-5-yl-4-pyridin-2-yl-1H-imidazol-2-yl)benzamide] results in increased expression of CAV1 mRNA (PMID 27188386)
- [NOG protein co-treated with trichostatin A co-treated with dorsomorphin co-treated with 4-(5-benzo(1,3)dioxol-5-yl-4-pyridin-2-yl-1H-imidazol-2-yl)benzamide] results in increased expression of CAV1 mRNA (PMID 27188386)
- [NOG protein co-treated with Valproic Acid co-treated with dorsomorphin co-treated with 4-(5-benzo(1,3)dioxol-5-yl-4-pyridin-2-yl-1H-imidazol-2-yl)benzamide] results in increased expression of CAV1 mRNA (PMID 27188386)
- [NOG protein co-treated with mercuric bromide co-treated with dorsomorphin co-treated with 4-(5-benzo(1,3)dioxol-5-yl-4-pyridin-2-yl-1H-imidazol-2-yl)benzamide] results in increased expression of CAV2 mRNA (PMID 27188386)
- [NOG protein co-treated with p-Chloromercuribenzoic Acid co-treated with dorsomorphin co-treated with 4-(5-benzo(1,3)dioxol-5-yl-4-pyridin-2-yl-1H-imidazol-2-yl)benzamide] results in increased expression of CAV2 mRNA (PMID 27188386)
- [NOG protein co-treated with Phenylmercuric Acetate co-treated with dorsomorphin co-treated with 4-(5-benzo(1,3)dioxol-5-yl-4-pyridin-2-yl-1H-imidazol-2-yl)benzamide] results in increased expression of CAV2 mRNA (PMID 27188386)
- [NOG protein co-treated with Valproic Acid co-treated with dorsomorphin co-treated with 4-(5-benzo(1,3)dioxol-5-yl-4-pyridin-2-yl-1H-imidazol-2-yl)benzamide] results in increased expression of CAV2 mRNA (PMID 27188386)
- [NOG protein co-treated with Phenylmercuric Acetate co-treated with dorsomorphin co-treated with 4-(5-benzo(1,3)dioxol-5-yl-4-pyridin-2-yl-1H-imidazol-2-yl)benzamide] results in increased expression of CAVIN1 mRNA (PMID 27188386)
- [NOG protein co-treated with Phenylmercuric Acetate co-treated with dorsomorphin co-treated with 4-(5-benzo(1,3)dioxol-5-yl-4-pyridin-2-yl-1H-imidazol-2-yl)benzamide] results in increased expression of CAVIN2 mRNA (PMID 27188386)
- [NOG protein co-treated with Phenylmercuric Acetate co-treated with dorsomorphin co-treated with 4-(5-benzo(1,3)dioxol-5-yl-4-pyridin-2-yl-1H-imidazol-2-yl)benzamide] results in decreased expression of CAVIN3 mRNA (PMID 27188386)
- [NOG protein co-treated with trichostatin A co-treated with dorsomorphin co-treated with 4-(5-benzo(1,3)dioxol-5-yl-4-pyridin-2-yl-1H-imidazol-2-yl)benzamide] results in decreased expression of CAVIN3 mRNA (PMID 27188386)
- [NOG protein co-treated with Valproic Acid co-treated with dorsomorphin co-treated with 4-(5-benzo(1,3)dioxol-5-yl-4-pyridin-2-yl-1H-imidazol-2-yl)benzamide] results in decreased expression of CAVIN3 mRNA (PMID 27188386)
- [NOG protein co-treated with entinostat co-treated with dorsomorphin co-treated with 4-(5-benzo(1,3)dioxol-5-yl-4-pyridin-2-yl-1H-imidazol-2-yl)benzamide] results in decreased expression of CBFB mRNA (PMID 27188386)
- [NOG protein co-treated with methylmercuric chloride co-treated with dorsomorphin co-treated with 4-(5-benzo(1,3)dioxol-5-yl-4-pyridin-2-yl-1H-imidazol-2-yl)benzamide] results in increased expression of CBL mRNA (PMID 27188386)
- [NOG protein co-treated with trichostatin A co-treated with dorsomorphin co-treated with 4-(5-benzo(1,3)dioxol-5-yl-4-pyridin-2-yl-1H-imidazol-2-yl)benzamide] results in decreased expression of CBLB mRNA (PMID 27188386)
- [NOG protein co-treated with Valproic Acid co-treated with dorsomorphin co-treated with 4-(5-benzo(1,3)dioxol-5-yl-4-pyridin-2-yl-1H-imidazol-2-yl)benzamide] results in decreased expression of CBLB mRNA (PMID 27188386)
- [NOG protein co-treated with entinostat co-treated with dorsomorphin co-treated with 4-(5-benzo(1,3)dioxol-5-yl-4-pyridin-2-yl-1H-imidazol-2-yl)benzamide] results in increased expression of CBLC mRNA (PMID 27188386)
- [NOG protein co-treated with Panobinostat co-treated with dorsomorphin co-treated with 4-(5-benzo(1,3)dioxol-5-yl-4-pyridin-2-yl-1H-imidazol-2-yl)benzamide] results in increased expression of CBLC mRNA (PMID 27188386)
- [NOG protein co-treated with entinostat co-treated with dorsomorphin co-treated with 4-(5-benzo(1,3)dioxol-5-yl-4-pyridin-2-yl-1H-imidazol-2-yl)benzamide] results in increased expression of CBLN1 mRNA (PMID 27188386)
- [LDN 193189 co-treated with 4-(5-benzo(1,3)dioxol-5-yl-4-pyridin-2-yl-1H-imidazol-2-yl)benzamide co-treated with FGF2 protein] results in decreased expression of CBR1 protein (PMID 37664457)
- [NOG protein co-treated with Valproic Acid co-treated with dorsomorphin co-treated with 4-(5-benzo(1,3)dioxol-5-yl-4-pyridin-2-yl-1H-imidazol-2-yl)benzamide] results in increased expression of CBR1 mRNA (PMID 27188386)
- [NOG protein co-treated with entinostat co-treated with dorsomorphin co-treated with 4-(5-benzo(1,3)dioxol-5-yl-4-pyridin-2-yl-1H-imidazol-2-yl)benzamide] results in increased expression of CBR3 mRNA (PMID 27188386)
- [LDN 193189 co-treated with 4-(5-benzo(1,3)dioxol-5-yl-4-pyridin-2-yl-1H-imidazol-2-yl)benzamide co-treated with FGF2 protein] results in decreased expression of CBS protein (PMID 37664457)
- [NOG protein co-treated with entinostat co-treated with dorsomorphin co-treated with 4-(5-benzo(1,3)dioxol-5-yl-4-pyridin-2-yl-1H-imidazol-2-yl)benzamide] results in increased expression of CBS mRNA (PMID 27188386)
- [NOG protein co-treated with methylmercuric chloride co-treated with dorsomorphin co-treated with 4-(5-benzo(1,3)dioxol-5-yl-4-pyridin-2-yl-1H-imidazol-2-yl)benzamide] results in increased expression of CBS mRNA (PMID 27188386)
- [NOG protein co-treated with trichostatin A co-treated with dorsomorphin co-treated with 4-(5-benzo(1,3)dioxol-5-yl-4-pyridin-2-yl-1H-imidazol-2-yl)benzamide] results in increased expression of CBS mRNA (PMID 27188386)
- [NOG protein co-treated with Valproic Acid co-treated with dorsomorphin co-treated with 4-(5-benzo(1,3)dioxol-5-yl-4-pyridin-2-yl-1H-imidazol-2-yl)benzamide] results in increased expression of CBS mRNA (PMID 27188386)
- [LDN 193189 co-treated with 4-(5-benzo(1,3)dioxol-5-yl-4-pyridin-2-yl-1H-imidazol-2-yl)benzamide co-treated with FGF2 protein] results in increased expression of CBX1 protein (PMID 37664457)
- [NOG protein co-treated with Phenylmercuric Acetate co-treated with dorsomorphin co-treated with 4-(5-benzo(1,3)dioxol-5-yl-4-pyridin-2-yl-1H-imidazol-2-yl)benzamide] results in decreased expression of CBX1 mRNA (PMID 27188386)
- [NOG protein co-treated with trichostatin A co-treated with dorsomorphin co-treated with 4-(5-benzo(1,3)dioxol-5-yl-4-pyridin-2-yl-1H-imidazol-2-yl)benzamide] results in decreased expression of CBX2 mRNA (PMID 27188386)
- [NOG protein co-treated with Valproic Acid co-treated with dorsomorphin co-treated with 4-(5-benzo(1,3)dioxol-5-yl-4-pyridin-2-yl-1H-imidazol-2-yl)benzamide] results in decreased expression of CBX2 mRNA (PMID 27188386)
- [LDN 193189 co-treated with 4-(5-benzo(1,3)dioxol-5-yl-4-pyridin-2-yl-1H-imidazol-2-yl)benzamide co-treated with FGF2 protein] results in increased expression of CBX5 protein (PMID 37664457)
- [NOG protein co-treated with p-Chloromercuribenzoic Acid co-treated with dorsomorphin co-treated with 4-(5-benzo(1,3)dioxol-5-yl-4-pyridin-2-yl-1H-imidazol-2-yl)benzamide] results in decreased expression of CBX5 mRNA (PMID 27188386)
- [NOG protein co-treated with Phenylmercuric Acetate co-treated with dorsomorphin co-treated with 4-(5-benzo(1,3)dioxol-5-yl-4-pyridin-2-yl-1H-imidazol-2-yl)benzamide] results in decreased expression of CBX5 mRNA (PMID 27188386)
- [NOG protein co-treated with trichostatin A co-treated with dorsomorphin co-treated with 4-(5-benzo(1,3)dioxol-5-yl-4-pyridin-2-yl-1H-imidazol-2-yl)benzamide] results in decreased expression of CBX5 mRNA (PMID 27188386)
- [NOG protein co-treated with Valproic Acid co-treated with dorsomorphin co-treated with 4-(5-benzo(1,3)dioxol-5-yl-4-pyridin-2-yl-1H-imidazol-2-yl)benzamide] results in decreased expression of CBX5 mRNA (PMID 27188386)
- [NOG protein co-treated with Phenylmercuric Acetate co-treated with dorsomorphin co-treated with 4-(5-benzo(1,3)dioxol-5-yl-4-pyridin-2-yl-1H-imidazol-2-yl)benzamide] results in decreased expression of CBX7 mRNA (PMID 27188386)
- [NOG protein co-treated with mercuric bromide co-treated with dorsomorphin co-treated with 4-(5-benzo(1,3)dioxol-5-yl-4-pyridin-2-yl-1H-imidazol-2-yl)benzamide] results in increased expression of CC2D1B mRNA (PMID 27188386)
- [NOG protein co-treated with p-Chloromercuribenzoic Acid co-treated with dorsomorphin co-treated with 4-(5-benzo(1,3)dioxol-5-yl-4-pyridin-2-yl-1H-imidazol-2-yl)benzamide] results in increased expression of CC2D1B mRNA (PMID 27188386)
- [NOG protein co-treated with Phenylmercuric Acetate co-treated with dorsomorphin co-treated with 4-(5-benzo(1,3)dioxol-5-yl-4-pyridin-2-yl-1H-imidazol-2-yl)benzamide] results in increased expression of CC2D1B mRNA (PMID 27188386)
- [NOG protein co-treated with Valproic Acid co-treated with dorsomorphin co-treated with 4-(5-benzo(1,3)dioxol-5-yl-4-pyridin-2-yl-1H-imidazol-2-yl)benzamide] results in decreased expression of CCAR1 mRNA (PMID 27188386)
- [LDN 193189 co-treated with 4-(5-benzo(1,3)dioxol-5-yl-4-pyridin-2-yl-1H-imidazol-2-yl)benzamide co-treated with FGF2 protein] results in increased expression of CCAR2 protein (PMID 37664457)
- [NOG protein co-treated with mercuric bromide co-treated with dorsomorphin co-treated with 4-(5-benzo(1,3)dioxol-5-yl-4-pyridin-2-yl-1H-imidazol-2-yl)benzamide] results in decreased expression of CCBE1 mRNA (PMID 27188386)
- [NOG protein co-treated with p-Chloromercuribenzoic Acid co-treated with dorsomorphin co-treated with 4-(5-benzo(1,3)dioxol-5-yl-4-pyridin-2-yl-1H-imidazol-2-yl)benzamide] results in decreased expression of CCBE1 mRNA (PMID 27188386)
- [NOG protein co-treated with Phenylmercuric Acetate co-treated with dorsomorphin co-treated with 4-(5-benzo(1,3)dioxol-5-yl-4-pyridin-2-yl-1H-imidazol-2-yl)benzamide] results in decreased expression of CCBE1 mRNA (PMID 27188386)
- [NOG protein co-treated with Valproic Acid co-treated with dorsomorphin co-treated with 4-(5-benzo(1,3)dioxol-5-yl-4-pyridin-2-yl-1H-imidazol-2-yl)benzamide] results in increased expression of CCBE1 mRNA (PMID 27188386)
- [NOG protein co-treated with mercuric bromide co-treated with dorsomorphin co-treated with 4-(5-benzo(1,3)dioxol-5-yl-4-pyridin-2-yl-1H-imidazol-2-yl)benzamide] results in decreased expression of CCDC102A mRNA (PMID 27188386)
- [NOG protein co-treated with Phenylmercuric Acetate co-treated with dorsomorphin co-treated with 4-(5-benzo(1,3)dioxol-5-yl-4-pyridin-2-yl-1H-imidazol-2-yl)benzamide] results in decreased expression of CCDC102A mRNA (PMID 27188386)
- [NOG protein co-treated with Valproic Acid co-treated with dorsomorphin co-treated with 4-(5-benzo(1,3)dioxol-5-yl-4-pyridin-2-yl-1H-imidazol-2-yl)benzamide] results in decreased expression of CCDC102A mRNA (PMID 27188386)
- [NOG protein co-treated with Valproic Acid co-treated with dorsomorphin co-treated with 4-(5-benzo(1,3)dioxol-5-yl-4-pyridin-2-yl-1H-imidazol-2-yl)benzamide] results in decreased expression of CCDC102B mRNA (PMID 27188386)
- [NOG protein co-treated with entinostat co-treated with dorsomorphin co-treated with 4-(5-benzo(1,3)dioxol-5-yl-4-pyridin-2-yl-1H-imidazol-2-yl)benzamide] results in decreased expression of CCDC121 mRNA (PMID 27188386)
- [NOG protein co-treated with p-Chloromercuribenzoic Acid co-treated with dorsomorphin co-treated with 4-(5-benzo(1,3)dioxol-5-yl-4-pyridin-2-yl-1H-imidazol-2-yl)benzamide] results in decreased expression of CCDC121 mRNA (PMID 27188386)
- [NOG protein co-treated with Phenylmercuric Acetate co-treated with dorsomorphin co-treated with 4-(5-benzo(1,3)dioxol-5-yl-4-pyridin-2-yl-1H-imidazol-2-yl)benzamide] results in decreased expression of CCDC121 mRNA (PMID 27188386)
- [NOG protein co-treated with Phenylmercuric Acetate co-treated with dorsomorphin co-treated with 4-(5-benzo(1,3)dioxol-5-yl-4-pyridin-2-yl-1H-imidazol-2-yl)benzamide] results in increased expression of CCDC126 mRNA (PMID 27188386)
- [NOG protein co-treated with entinostat co-treated with dorsomorphin co-treated with 4-(5-benzo(1,3)dioxol-5-yl-4-pyridin-2-yl-1H-imidazol-2-yl)benzamide] results in increased expression of CCDC13 mRNA (PMID 27188386)
- [NOG protein co-treated with Phenylmercuric Acetate co-treated with dorsomorphin co-treated with 4-(5-benzo(1,3)dioxol-5-yl-4-pyridin-2-yl-1H-imidazol-2-yl)benzamide] results in increased expression of CCDC13 mRNA (PMID 27188386)
- [NOG protein co-treated with entinostat co-treated with dorsomorphin co-treated with 4-(5-benzo(1,3)dioxol-5-yl-4-pyridin-2-yl-1H-imidazol-2-yl)benzamide] results in decreased expression of CCDC136 mRNA (PMID 27188386)
- [NOG protein co-treated with mercuric bromide co-treated with dorsomorphin co-treated with 4-(5-benzo(1,3)dioxol-5-yl-4-pyridin-2-yl-1H-imidazol-2-yl)benzamide] results in decreased expression of CCDC136 mRNA (PMID 27188386)
- [NOG protein co-treated with Panobinostat co-treated with dorsomorphin co-treated with 4-(5-benzo(1,3)dioxol-5-yl-4-pyridin-2-yl-1H-imidazol-2-yl)benzamide] results in decreased expression of CCDC136 mRNA (PMID 27188386)
- [NOG protein co-treated with p-Chloromercuribenzoic Acid co-treated with dorsomorphin co-treated with 4-(5-benzo(1,3)dioxol-5-yl-4-pyridin-2-yl-1H-imidazol-2-yl)benzamide] results in decreased expression of CCDC136 mRNA (PMID 27188386)
- [NOG protein co-treated with Phenylmercuric Acetate co-treated with dorsomorphin co-treated with 4-(5-benzo(1,3)dioxol-5-yl-4-pyridin-2-yl-1H-imidazol-2-yl)benzamide] results in decreased expression of CCDC136 mRNA (PMID 27188386)
- [NOG protein co-treated with trichostatin A co-treated with dorsomorphin co-treated with 4-(5-benzo(1,3)dioxol-5-yl-4-pyridin-2-yl-1H-imidazol-2-yl)benzamide] results in decreased expression of CCDC136 mRNA (PMID 27188386)
- [NOG protein co-treated with Valproic Acid co-treated with dorsomorphin co-treated with 4-(5-benzo(1,3)dioxol-5-yl-4-pyridin-2-yl-1H-imidazol-2-yl)benzamide] results in decreased expression of CCDC136 mRNA (PMID 27188386)
- [NOG protein co-treated with Vorinostat co-treated with dorsomorphin co-treated with 4-(5-benzo(1,3)dioxol-5-yl-4-pyridin-2-yl-1H-imidazol-2-yl)benzamide] results in decreased expression of CCDC136 mRNA (PMID 27188386)
- [NOG protein co-treated with belinostat co-treated with dorsomorphin co-treated with 4-(5-benzo(1,3)dioxol-5-yl-4-pyridin-2-yl-1H-imidazol-2-yl)benzamide] results in increased expression of CCDC140 mRNA (PMID 27188386)
- [NOG protein co-treated with entinostat co-treated with dorsomorphin co-treated with 4-(5-benzo(1,3)dioxol-5-yl-4-pyridin-2-yl-1H-imidazol-2-yl)benzamide] results in increased expression of CCDC140 mRNA (PMID 27188386)
- [NOG protein co-treated with Panobinostat co-treated with dorsomorphin co-treated with 4-(5-benzo(1,3)dioxol-5-yl-4-pyridin-2-yl-1H-imidazol-2-yl)benzamide] results in increased expression of CCDC140 mRNA (PMID 27188386)
- [NOG protein co-treated with Valproic Acid co-treated with dorsomorphin co-treated with 4-(5-benzo(1,3)dioxol-5-yl-4-pyridin-2-yl-1H-imidazol-2-yl)benzamide] results in increased expression of CCDC140 mRNA (PMID 27188386)
- [NOG protein co-treated with Phenylmercuric Acetate co-treated with dorsomorphin co-treated with 4-(5-benzo(1,3)dioxol-5-yl-4-pyridin-2-yl-1H-imidazol-2-yl)benzamide] results in decreased expression of CCDC144NL-AS1 mRNA (PMID 27188386)
- [NOG protein co-treated with trichostatin A co-treated with dorsomorphin co-treated with 4-(5-benzo(1,3)dioxol-5-yl-4-pyridin-2-yl-1H-imidazol-2-yl)benzamide] results in decreased expression of CCDC144NL-AS1 mRNA (PMID 27188386)
- [NOG protein co-treated with Valproic Acid co-treated with dorsomorphin co-treated with 4-(5-benzo(1,3)dioxol-5-yl-4-pyridin-2-yl-1H-imidazol-2-yl)benzamide] results in decreased expression of CCDC146 mRNA (PMID 27188386)
- [NOG protein co-treated with Phenylmercuric Acetate co-treated with dorsomorphin co-treated with 4-(5-benzo(1,3)dioxol-5-yl-4-pyridin-2-yl-1H-imidazol-2-yl)benzamide] results in decreased expression of CCDC152 mRNA (PMID 27188386)
- [NOG protein co-treated with Phenylmercuric Acetate co-treated with dorsomorphin co-treated with 4-(5-benzo(1,3)dioxol-5-yl-4-pyridin-2-yl-1H-imidazol-2-yl)benzamide] results in increased expression of CCDC158 mRNA (PMID 27188386)
